GDP-L-fucose biosynthesis II (from L-fucose)

Organism: Mus musculus
Source: MouseCyc (gene list; steps from MetaCyc)

Identifier: PWY-6
Synonyms: GDP-L-fucose biosynthesis (salvage pathway)
Pathway class: GDP-sugar Biosynthesis
Expected taxonomic range: Eukaryota
References: PMID 646802, 5704313

Summary (from the reference record of this pathway):
General Background

L-Fucose is an important monosaccharide found in a diverse array of organisms. It is a carbohydrate component of bacterial lipopolysaccharides, mammalian and plant glycoproteins (such as the human antigenic glycoproteins or glycolipids of erythrocyte membranes) and various plant cell wall polysaccharides. It is found in xyloglucans and rhamnogalacturonans I and II. Fucosylation is performed by fucosyltransferases which require the activated form GDP-L-fucose (GDP-Fuc) as the donor substrate.

The formation of UDP-Fuc occurs via two routes: a) a salvage pathway leading to the formation of UDP-Fuc from free L-fucose (this pathway), and b) a de novo synthesis route from GDP-D-mannose ( GDP-L-fucose biosynthesis I (from GDP-D-mannose)).

In plants, biosynthesis of GDP-L-fucose is thought to occur mainly through de novo synthesis. The primary role of the sugar salvage pathways is presumed to be in the recycling of sugars derived from the turnover of macromolecules such as polysaccharides, galactolipids and proteoglycans, which have sugar components. Although the presence of GDP-L-fucose pyrophosphorylase activity in sycamore cell cultures and corn roots has been suggested [PMID 5704313, 646802] no enzyme of this pathway have yet been described in plants.

Reactions in order:
1. L-fucopyranose + ATP => β-L-fucose 1-phosphate + ADP + H+ (EC 2.7.1.52; FUCOKINASE-RXN)
2. H+ + β-L-fucose 1-phosphate + GTP => GDP-β-L-fucose + diphosphate (EC 2.7.7.30; 2.7.7.30-RXN)

Genes (2): Fcsk, Fpgt
